Pathway: gluconeogenesis
Organism: Bacteroides fragilis (strain ATCC 25285 / DSM 2151 / CCUG 4856 / JCM 11019 / LMG 10263 / NCTC 9343 / Onslow / VPI 2553 / EN-2)

Class: Carbohydrate biosynthesis

Member: Fructose-1,6-bisphosphatase class 3, gene fbp (BF1884), UniProt Q5LE70, EC 3.1.3.11
  beta-D-fructose 1,6-bisphosphate + H2O = beta-D-fructose 6-phosphate + phosphate [RHEA:11064]
  Cofactors: Mn(2+)
  Evidence for the pathway: by sequence model
Member: Phosphoenolpyruvate carboxykinase (ATP), gene pckA (BF4244), UniProt Q5L7N5, EC 4.1.1.49
  oxaloacetate + ATP = phosphoenolpyruvate + ADP + CO2 [RHEA:18617]
  Cofactors: Mn(2+)
  Location: Cytoplasm
  Evidence for the pathway: by sequence model
Member: Glucose-6-phosphate isomerase, gene pgi (BF3604), UniProt Q5L9E3, EC 5.3.1.9
  alpha-D-glucose 6-phosphate = beta-D-fructose 6-phosphate [RHEA:11816]
  Location: Cytoplasm
  Evidence for the pathway: by sequence model
Member: Triosephosphate isomerase, gene tpiA (BF3729), UniProt Q5L923, EC 5.3.1.1
  D-glyceraldehyde 3-phosphate = dihydroxyacetone phosphate [RHEA:18585]
  Location: Cytoplasm
  Function: Involved in the gluconeogenesis. Catalyzes stereospecifically the conversion of dihydroxyacetone phosphate (DHAP) to D-glyceraldehyde-3-phosphate (G3P).
  Evidence for the pathway: by sequence model
